Organism: Homo sapiens
Source: CORUM
Cell line: HepG2 cells
Purification: two hybrid; phage display
Reference: PMID 19574450

Subunits (2):
- GSN (gelsolin): Gelsolin
- AR (androgen receptor): Androgen receptor

Complex: AR-GSN complex
Androgens increase the interaction between the AR DBD-LBD and gelsolin (GSN), an actin-binding protein, in a dose-dependent manner. Gelsolin interacts with the AR during nuclear translocation and enhances ligand-dependent AR activity (PMID: 12941811).
Functions: nucleus; response to testosterone; positive regulation of DNA-templated transcription; cellular response to steroid hormone stimulus
Drugs: Using mammalian 2-hybrid experiments in HepG2 cells, it was shown that (the non-FDA approved drugs) dihydrotestosterone (DHT) and Metribolone (R1881) increase the formation of the AR-GSN complex (PMID: 19574450) and its activity (PMID: 12941811).
